A KEGG ortholog group

Name of this ortholog: energy-converting hydrogenase A subunit F
KEGG ortholog K14097
Symbol: ehaF
